A pathway in Homo sapiens.

Steps of the pathway (the order is not curated; it follows the arrows of the diagram):
1. IFT-B1 (IFT52:IFT27:IFT46:IFT74:IFT81:IFT22:TTC30B (IFT70B):TTC30A (IFT70A):TTC26 (IFT56):HSPB11 (IFT25) complex) is linked to IFT-B1
2. IFT-B1 is linked to IFT-B2
3. IFT-B2 is linked to IFT-B2 (IFT57:IFT20:IFT88:IFT80:IFT172:CLUAP1 (IFT38):TRAF3IP1 (IFT54) complex)
4. IFT-B2 is linked to NUDC
5. IFT-B2 is linked to BBSome
6. NUDC is linked to IFT-B1
7. BBSome is linked to BBSome (BBIP1:LZTFL1:BBS9:CLUAP1 (IFT38):TTC8:BBS1:BBS2:BBS5:BBS4:BBS7 complex)
8. BBSome is linked to IFT-B1
9. BBSome is linked to Proteasome (VPS4A:TCEB2 (COPS4):PSMD13:EHD3:AAR2:DOCK5:FUZ:PSMD8:APMAP:SMC4:AGPAT2:PSMD7:AFG3L2:RNGTT:PSMC6:PSMD12:VAPB:INTU:PSMC4 complex)
10. Proteasome (VPS4A:TCEB2 (COPS4):PSMD13:EHD3:AAR2:DOCK5:FUZ:PSMD8:APMAP:SMC4:AGPAT2:PSMD7:AFG3L2:RNGTT:PSMC6:PSMD12:VAPB:INTU:PSMC4 complex) is linked to CCDC40
11. Proteasome (VPS4A:TCEB2 (COPS4):PSMD13:EHD3:AAR2:DOCK5:FUZ:PSMD8:APMAP:SMC4:AGPAT2:PSMD7:AFG3L2:RNGTT:PSMC6:PSMD12:VAPB:INTU:PSMC4 complex) is linked to complex 3
12. Proteasome (VPS4A:TCEB2 (COPS4):PSMD13:EHD3:AAR2:DOCK5:FUZ:PSMD8:APMAP:SMC4:AGPAT2:PSMD7:AFG3L2:RNGTT:PSMC6:PSMD12:VAPB:INTU:PSMC4 complex) is linked to complex 28
13. complex 3 is linked to CTNNB1
14. complex 3 is linked to complex 15
15. complex 3 is linked to DNPEP
16. CTNNB1 is linked to complex 15
17. CTNNB1 is linked to YAP1
18. complex 15 is linked to complex 7
19. complex 28 is linked to complex 3
20. complex 28 is linked to DNPEP
21. complex 28 is linked to CDH23
22. NME8 is linked to IFT-B2
23. NME8 is linked to IFT-B1
24. DGKE is linked to IFT-B2
25. DGKE is linked to IFT-B1
26. RHBDD2 is linked to IFT-B2
27. RHBDD2 is linked to IFT-B1
28. complex 12 is linked to IFT-B2
29. complex 12 is linked to IFT-B1
30. SSNA1 is linked to LCA5
31. SSNA1 is linked to IFT-B1
32. LCA5 is linked to IFT-B2
33. LCA5 is linked to IFT-B1
34. DYNLL2 is linked to Dynein-1
35. DYNLL2 is linked to DYNLL1
36. DYNLL2 is linked to Dynein-2
37. Dynein-1 is linked to Dynein-1 (TCTEX1D2 (DYNLT2B):PAFAH1B1:DYNLRB2:DYNLRB1:MAPRE2:WDR60 (DYNC2I1):DYNLT1:WDR34 (DYNC2I2):DYNLT3:TIPRL complex)
38. Dynein-1 is linked to Dynein-2
39. Dynein-1 is linked to USH1C
40. Dynein-2 is linked to Dynein-2 (TCTEX1D2 (DYNLT2B):DYNLT3:DYNC1H1:DYNLT1:PAFAH1B1:DYNC1I2:DYNC1LI1 complex)
41. USH1C is linked to DCAF7
42. DYNLL1 is linked to Dynein-1
43. DYNLL1 is linked to Dynein-2
44. DYNLL1 is linked to complex 19
45. complex 19 is linked to NEF (WHRN:VIM:ZYG11B:GLB1:NEFL:NEFM:XPNPEP3 complex)
46. complex 19 is linked to complex 53
47. NEF (WHRN:VIM:ZYG11B:GLB1:NEFL:NEFM:XPNPEP3 complex) is linked to CTSA
48. complex 53 is linked to IQ/CALM1 (MYL6:TBC1D4:CEP290:IQGAP2:CALM1:LRPPRC:IQCB1:IQGAP3:IQGAP1:COX6C:STOM:MYL6B:RAC1:EIF5B complex)
49. IQ/CALM1 (MYL6:TBC1D4:CEP290:IQGAP2:CALM1:LRPPRC:IQCB1:IQGAP3:IQGAP1:COX6C:STOM:MYL6B:RAC1:EIF5B complex) is linked to exocyst-1 (EXOC2:EXOC3:EXOC1:EXOC6B:EXOC6:EXOC7:EXOC5:EXOC4:RALB complex)
50. IQ/CALM1 (MYL6:TBC1D4:CEP290:IQGAP2:CALM1:LRPPRC:IQCB1:IQGAP3:IQGAP1:COX6C:STOM:MYL6B:RAC1:EIF5B complex) is linked to exocyst-2 (EXOC8:EXOC6B:EXOC6:EXOC7:EXOC5:EXOC2:EXOC3:EXOC1:EXOC4 complex)
51. exocyst-1 (EXOC2:EXOC3:EXOC1:EXOC6B:EXOC6:EXOC7:EXOC5:EXOC4:RALB complex) is linked to exocyst-2 (EXOC8:EXOC6B:EXOC6:EXOC7:EXOC5:EXOC2:EXOC3:EXOC1:EXOC4 complex)
52. RPGR is linked to MSH2
53. NDUFA5 is linked to GID (GID4:ARMC8:RANBP9:RMND5B:RANBP10:MAEA:MKLN1:GID8:LCN2:WDR26:YPEL5:EFHC2:PGRMC2:UBE2H:RMND5A:HTRA2:DDX5:ZMYND19:RAB8A complex)
54. GID (GID4:ARMC8:RANBP9:RMND5B:RANBP10:MAEA:MKLN1:GID8:LCN2:WDR26:YPEL5:EFHC2:PGRMC2:UBE2H:RMND5A:HTRA2:DDX5:ZMYND19:RAB8A complex) is linked to complex 49 (RAB2A:RAB14:RAB21:ARL8B complex)
55. GID (GID4:ARMC8:RANBP9:RMND5B:RANBP10:MAEA:MKLN1:GID8:LCN2:WDR26:YPEL5:EFHC2:PGRMC2:UBE2H:RMND5A:HTRA2:DDX5:ZMYND19:RAB8A complex) is linked to exocyst-1 (EXOC2:EXOC3:EXOC1:EXOC6B:EXOC6:EXOC7:EXOC5:EXOC4:RALB complex)
56. complex 29 (NDUFA9:EHBP1:GDI1 complex) is linked to complex 9
57. NINL is linked to MKS1
58. CEP170 is linked to complex 3
59. CEP170 is linked to HSF1/HSPA1L/ MAPRE2
60. complex 47 (CTBP2:POM121:CREBBP:ERF:RB1 complex) is linked to DCAF7
61. ARHGDIA is linked to IQ/CALM1 (MYL6:TBC1D4:CEP290:IQGAP2:CALM1:LRPPRC:IQCB1:IQGAP3:IQGAP1:COX6C:STOM:MYL6B:RAC1:EIF5B complex)
62. TRAPP (RAB3IL1) is linked to complex 9
63. TRAPP (RAB3IL1) is linked to CBS
64. CEP97 is linked to IQ/CALM1 (MYL6:TBC1D4:CEP290:IQGAP2:CALM1:LRPPRC:IQCB1:IQGAP3:IQGAP1:COX6C:STOM:MYL6B:RAC1:EIF5B complex)
65. complex 26 is linked to ANKS/NEK (ANKS6:ANKS3:NEK7:NEK8 complex)
66. complex 26 is linked to DCAF7
67. TMED1 is linked to exocyst-1 (EXOC2:EXOC3:EXOC1:EXOC6B:EXOC6:EXOC7:EXOC5:EXOC4:RALB complex)
68. TMED1 is linked to exocyst-2 (EXOC8:EXOC6B:EXOC6:EXOC7:EXOC5:EXOC2:EXOC3:EXOC1:EXOC4 complex)
69. COP9 signalosome (COPS4:COPS7B:COPS2:COPS5:COPS8:COPS6:COPS3:COPS1:COPS7A complex) is linked to HSF1/HSPA1L/ MAPRE2
70. COP9 signalosome (COPS4:COPS7B:COPS2:COPS5:COPS8:COPS6:COPS3:COPS1:COPS7A complex) is linked to CDH23
71. COP9 signalosome (COPS4:COPS7B:COPS2:COPS5:COPS8:COPS6:COPS3:COPS1:COPS7A complex) is linked to DCAF11
72. RABEP2 is linked to exocyst-1 (EXOC2:EXOC3:EXOC1:EXOC6B:EXOC6:EXOC7:EXOC5:EXOC4:RALB complex)
73. RABEP2 is linked to exocyst-2 (EXOC8:EXOC6B:EXOC6:EXOC7:EXOC5:EXOC2:EXOC3:EXOC1:EXOC4 complex)
74. AIMP1 [golgi apparatus] is linked to complex 31 (CBS:SNRPB2 complex)
75. SNAP29 is linked to exocyst-1 (EXOC2:EXOC3:EXOC1:EXOC6B:EXOC6:EXOC7:EXOC5:EXOC4:RALB complex)
76. SNAP29 is linked to exocyst-2 (EXOC8:EXOC6B:EXOC6:EXOC7:EXOC5:EXOC2:EXOC3:EXOC1:EXOC4 complex)
77. MCM (MCM2:MCM3:MCM9:MCM8:MCM5:MCM4:MCM10:MCM7:MCM6 complex) is linked to USH1C
78. MCM (MCM2:MCM3:MCM9:MCM8:MCM5:MCM4:MCM10:MCM7:MCM6 complex) is linked to WEE1
79. complex FOX/RFX [nucleus] is linked to U4/U6-snRNP [nucleus]
80. complex FOX/RFX [nucleus] is linked to complex 16 [nucleus]
81. complex FOX/RFX [nucleus] is linked to complex 5 [nucleus]
82. U4/U6-snRNP [nucleus] is linked to complex 5 [nucleus]
83. U4/U6-snRNP [nucleus] is linked to LSM4 [nucleus]
84. complex 5 [nucleus] is linked to complex 16 [nucleus]
85. U5-snRNP [nucleus] is linked to CD2BP2 [nucleus]
86. ECHS1 is linked to complex 31 (CBS:SNRPB2 complex)
87. complex 21 is linked to complex 31 (CBS:SNRPB2 complex)
88. HDAC2 [nucleus] is linked to complex 16 [nucleus]
89. HDAC2 [nucleus] is linked to complex 5 [nucleus]
90. HDAC1 [nucleus] is linked to complex 5 [nucleus]

Also drawn, without a connecting line: IFT-A (IFT122:IFT43:IFT140 complex); ACSL3; H3F3A (H3-3A); CAMK2A; SPATA7; APC; NUP133; EXOSC9 [vesicle]; CDR2; UQCC1

Gene products (214): RPGR, DCAF11, DYNLL1, SPATA7, H3-3A, COPS4, IFT122, HDAC1, TFAP2B, TFAP2D, DCAF7, TFAP2C, HDAC2, BBIP1, SNAP29, COPS7B, GLA, DYNLL2, IFT52, MFAP1, VPS4A, NDUFA9, RHBDD2, MCM2, MCM3, CNOT10, LZTFL1, TFAP2E, MKS1, YAP1, RBM14, DVL3, CD2BP2, EIPR1, CNOT1, BBS9, APC, MCM9, CEP170, CBS, COPS2, UBE2D2, NUP88, CNOT6L, CTBP2, EXOC8, CTSA, CEP97, ARFGAP3, IFT43, TFAP2A, IFT27, RAB3IL1, MCM8, TMED1, SNRPB2, LCA5, POM121, MCM5, CNOT12, NUP133, COPS5, EFTUD2, MCM4, IFT46, ARHGDIA, WEE1, COPS8, RAB2A, UQCC1, CTNNB1, LSM4, NDUFA5, CCDC40, COPS6, MCM10, RAB14, MCM7, CREBBP, RAB21, ERF, USH1C, NINL, CNOT9, IFT74, CAMK2A, DNPEP, NFKB1, IFT81, IFT57, CDR2, MSH2, IFT20, COPS3, IFT140, EHBP1, CDH23, ARL8B, MCM6, IFT38, ACSL3, NUDC, DGKE, AIMP1, RABEP2, GDI1, SSNA1, ECHS1, TTC8, EXOSC9, COPS7A, WNK1, RB1, NME8, IFT88, IFT80, IFT172, IFT22, IFT70B, IFT70A, IFT56, IFT25, IFT54, EXOC6B, EXOC6, EXOC7, EXOC5, EXOC2, EXOC3, EXOC1, EXOC4, RALB, BBS1, BBS2, BBS5, BBS4, BBS7, DYNLT2B, PAFAH1B1, DYNLRB2, DYNLRB1, MAPRE2, DYNC2I1, DYNLT1, DYNC2I2, DYNLT3, TIPRL, DYNC1H1, DYNC1I2, DYNC1LI1, WHRN, VIM, ZYG11B, GLB1, NEFL, NEFM, XPNPEP3, GID4, ARMC8, RANBP9, RMND5B, RANBP10, MAEA, MKLN1, GID8, LCN2, WDR26, YPEL5, EFHC2, PGRMC2, UBE2H, RMND5A, HTRA2, DDX5, ZMYND19, RAB8A, ANKS6, ANKS3, NEK7, NEK8, MYL6, TBC1D4, CEP290, IQGAP2, CALM1, LRPPRC, IQCB1, IQGAP3, IQGAP1, COX6C, STOM, MYL6B, RAC1, EIF5B, EXOSC2, EXOSC4, EXOSC7, PSMD13, EHD3, AAR2, DOCK5, FUZ, PSMD8, APMAP, SMC4, AGPAT2, PSMD7, AFG3L2, RNGTT, PSMC6, PSMD12, VAPB, INTU, PSMC4

Pathway name: Ciliary landscape
Homo sapiens pathway, WikiPathways WP4352
Classified as: Meckel syndrome; polycystic kidney disease; ciliopathy; transport pathway; Usher syndrome; Bardet-Biedl syndrome

Ciliary landscape pathway - according to Boldt et al. 2016 - was constructed using the results of affinity proteomics for 217 proteins with known or suspected involvement in ciliary function, resulting in a landscape of 1319 proteins and 4905 interactions of which the most important are shown here (derived from Figure 1). Ciliary function is impaired in a wide spectrum of diseases (ciliopathies) including polycystic kidney disease, Usher syndrome, Bardet-Biedl syndrome, Meckel-Gruber syndrome, and Jeune syndrome.

Diagram labels: Cilium; MAK/ICK/KIAA0556; Axoneme; Dynactin; TUBG/NME; Transition zone; Cytosol; Basal body; ARL/NPHP/ UNC119; Exosome; Nucleus; complex 39
Notes on components:
- CLT: no idea what that should be
- COPS1: no annotation found yet
- APMAP: no annotation found yet
- INTU: no annotation found yet
References:
- Boldt K et al. (2016) An organelle-specific protein landscape identifies novel diseases and molecular mechanisms. Nat Commun. PMID 27173435